# UDP-N-acetyl-D-glucosamine:2,6-bis(N-acetyl-beta-D-glucosaminyl)-alpha-D-mannosyl-glycoprotein 4-beta-N-acetyl-D-glucosaminyltransferase
KEGG reaction R04642

[Equation]
UDP-N-acetyl-alpha-D-glucosamine + N-Acetyl-beta-D-glucosaminyl-1,6-(N-acetyl-beta-D-glucosaminyl-1,2)-alpha-D-mannosyl-R <=> UDP + N-Acetyl-beta-D-glucosaminyl-1,6-(N-acetyl-beta-D-glucosaminyl-1,2)-(N-acetyl-beta-D-glucosaminyl-1,4)-alpha-D-mannosyl-R

[Compounds]
UDP (C00015, C9H14N2O12P2)
UDP-N-acetyl-alpha-D-glucosamine (C00043, C17H27N3O17P2)
N-Acetyl-beta-D-glucosaminyl-1,6-(N-acetyl-beta-D-glucosaminyl-1,2)-alpha-D-mannosyl-R (C04906)
N-Acetyl-beta-D-glucosaminyl-1,6-(N-acetyl-beta-D-glucosaminyl-1,2)-(N-acetyl-beta-D-glucosaminyl-1,4)-alpha-D-mannosyl-R (C04934)

[Substrate-product pairs]
UDP / UDP-N-acetyl-alpha-D-glucosamine (RC00005)
N-Acetyl-beta-D-glucosaminyl-1,6-(N-acetyl-beta-D-glucosaminyl-1,2)-alpha-D-mannosyl-R / N-Acetyl-beta-D-glucosaminyl-1,6-(N-acetyl-beta-D-glucosaminyl-1,2)-(N-acetyl-beta-D-glucosaminyl-1,4)-alpha-D-mannosyl-R (RC00049)

[Enzymes]
alpha-1,6-mannosyl-glycoprotein 4-beta-N-acetylglucosaminyltransferase (EC 2.4.1.201)
